UDP-2-acetamido-4-amino-2,4,6-trideoxy-alpha-D-galactose--2-oxoglutarate ligase
Rhea reaction RHEA:82311

Enzyme classification: EC 6.3.2.65, UDP-2-acetamido-4-amino-2,4,6-trideoxy-alpha-D-galactose--2-oxoglutarate ligase
Equation: UDP-2-acetamido-4-amino-2,4,6-trideoxy-alpha-D-galactose + 2-oxoglutarate + ATP = UDP-yelosamine + ADP + phosphate + H(+)
Participants:
- UDP-2-acetamido-4-amino-2,4,6-trideoxy-alpha-D-galactose [UDP-2-acetamido-4-amino-2,4,6-trideoxy-α-D-galactose(1−)]: CHEBI:232291; formula C17H27N4O15P2, charge -1; SMILES CC(=O)N[C@H]1[C@@H](OP(=O)([O-])OP(=O)([O-])OC[C@H]2O[C@@H](n3ccc(=O)[nH]c3=O)[C@H](O)[C@@H]2O)O[C@H](C)[C@H]([NH3+])[C@@H]1O
- 2-oxoglutarate [2-oxoglutarate(2−)]: CHEBI:16810; formula C5H4O5, charge -2; SMILES O=C([O-])CCC(=O)C(=O)[O-]
- ATP [ATP(4−)]: CHEBI:30616; formula C10H12N5O13P3, charge -4; SMILES Nc1ncnc2c1ncn2[C@@H]1O[C@H](COP(=O)([O-])OP(=O)([O-])OP(=O)([O-])[O-])[C@@H](O)[C@H]1O
- UDP-yelosamine [UDP-yelosamine(3−)]: CHEBI:232292; formula C22H29N4O19P2, charge -3; SMILES CC(=O)N[C@H]1[C@@H](OP(=O)([O-])OP(=O)([O-])OC[C@H]2O[C@@H](n3ccc(=O)[nH]c3=O)[C@H](O)[C@@H]2O)O[C@H](C)[C@H](NC(=O)CCC(=O)C(=O)[O-])[C@@H]1O
- ADP [ADP(3−)]: CHEBI:456216; formula C10H12N5O10P2, charge -3; SMILES Nc1ncnc2c1ncn2[C@@H]1O[C@H](COP(=O)([O-])OP(=O)([O-])[O-])[C@@H](O)[C@H]1O
- phosphate [hydrogenphosphate]: CHEBI:43474; formula HO4P, charge -2; SMILES O=P([O-])([O-])O
- H(+) [hydron]: CHEBI:15378; formula H, charge 1; SMILES [H+]
Reaction SMILES (left to right): CC(=O)N[C@H]1[C@@H](OP(=O)([O-])OP(=O)([O-])OC[C@H]2O[C@@H](N3C=CC(=O)NC3=O)[C@H](O)[C@@H]2O)O[C@H](C)[C@H]([NH3+])[C@@H]1O.O=C([O-])CCC(=O)C(=O)[O-].NC1=NC=NC2=C1N=CN2[C@@H]1O[C@H](COP(=O)([O-])OP(=O)([O-])OP(=O)([O-])[O-])[C@@H](O)[C@H]1O>>CC(=O)N[C@H]1[C@@H](OP(=O)([O-])OP(=O)([O-])OC[C@H]2O[C@@H](N3C=CC(=O)NC3=O)[C@H](O)[C@@H]2O)O[C@H](C)[C@H](NC(=O)CCC(=O)C(=O)[O-])[C@@H]1O.NC1=NC=NC2=C1N=CN2[C@@H]1O[C@H](COP(=O)([O-])OP(=O)([O-])[O-])[C@@H](O)[C@H]1O.O=P([O-])([O-])O.[H+]
Status: approved, chemically balanced.
Cross-references: MetaCyc RXN-18318; KEGG R13401

Enzymes curated in Swiss-Prot (1 proteins, 1 organisms):
- Bacillus cereus (strain ATCC 14579 / DSM 31 / CCUG 7414 / JCM 2152 / NBRC 15305 / NCIMB 9373 / NCTC 2599 / NRRL B-3711): pyl, UDP-2-acetamido-4-amino-2,4,6-trideoxy-alpha-D-galactose--2-oxoglutarate ligase (Q814Z5; physiological direction left-to-right; experimental; PMID:25368324)

Literature: PMID:25368324
